Organism: Homo sapiens
EC: 2.7.1.107

## Reactions catalysed
DG(16:0/16:0/0:0) => PA(16:0/16:0)

## Function
Upon cell stimulation converts the second messenger diacylglycerol into phosphatidate, initiating the resynthesis of phosphatidylinositols and attenuating protein kinase C activity

Enzyme or complex: Diacylglycerol kinase alpha (DGKA, UniProt P23743)